Fasoracetam hydrate (JAN)
KEGG drug D09830

Properties
* Formula: C10H16N2O2. H2O
* Exact mass: 214.1317
* Mol weight: 214.26

Efficacy
* Nootropic

Class
* Neuropsychiatric agent
* DG01969  Racetam derivative, nootropic

Classification
* Drug groups > Neuropsychiatric agent > DG01969  Racetam derivative, nootropic

Cross-references
* PubChem: 124490569
* LigandBox: D09830
